# Prolyl 4-hydroxylase subunit alpha-3 (gene P4HA3, UniProt Q75UG4, BMDBP00691)

Organism: Bos taurus
Type: enzyme
EC: 1.14.11.2
General function: Involved in iron ion binding
Specific function: Catalyzes the post-translational formation of 4-hydroxyproline in -Xaa-Pro-Gly- sequences in collagens and other proteins.

## Reactions
L-Proline + Oxoglutaric acid + Oxygen => Hydroxyproline + Succinic acid + Carbon dioxide

## Associated metabolites
L-Proline; Oxoglutaric acid; Succinic acid; Iron; Hydroxyproline

## Pathways
Arginine and Proline Metabolism (SMP0087178); Succinate Signalling (SMP0120941)